Curated chemical-gene interactions, Comparative Toxicogenomics Database
Organism: Caenorhabditis elegans

Effects on cell and tissue processes:
- the compound affects determination of adult lifespan (PMID 34338272)

Compound: 4,5-dicaffeoyl quinic acid (MeSH C480201)
